Pathway: polypeptide chain elongation
Organism: Herpetosiphon aurantiacus (strain ATCC 23779 / DSM 785 / 114-95)

Class: Protein biosynthesis

Member: Elongation factor P, gene efp (Haur_4726), UniProt A9B1H0
  Location: Cytoplasm
  Function: Involved in peptide bond synthesis. Stimulates efficient translation and peptide-bond synthesis on native or reconstituted 70S ribosomes in vitro. Probably functions indirectly by altering the affinity of the ribosome for aminoacyl-tRNA, thus increasing their reactivity as acceptors for peptidyl transferase.
  Evidence for the pathway: by sequence model
